Ras-related protein Rab-3D
KEGG ortholog K07884
Symbol: RAB3D

## Pathways
* Pancreatic secretion (map04972)

## Functional classification
* KEGG Orthology (KO) > Brite Hierarchies > Protein families: genetic information processing > Membrane trafficking
* KEGG Orthology (KO) > Brite Hierarchies > Protein families: signaling and cellular processes > Exosome
* KEGG Orthology (KO) > Brite Hierarchies > Protein families: signaling and cellular processes > GTP-binding proteins
* Membrane trafficking > Exocytosis > Small GTPases and associated proteins > Rab GTPases
* Exosome > Exosomal proteins > Exosomal proteins of other body fluids (saliva and urine)
* GTP-binding proteins > Small (monomeric) G-proteins > Rab Family > Rab3/27 [OT]

## Genes in model organisms
* Homo sapiens (human): RAB3D
* Mus musculus (house mouse): Rab3d
* Rattus norvegicus (rat): Rab3d
* Danio rerio (zebrafish): rab3db, rab3da

## References
* Millar AL et al. Rab3D: a regulator of exocytosis in non-neuronal cells. Histol Histopathol 17:929-36 (2002) doi:10.14670/HH-17.929
* Nishio H et al. Molecular cloning of cDNA encoding human Rab3D whose expression is upregulated with myeloid differentiation. Biochim Biophys Acta 1444:283-90 (1999) doi:10.1016/s0167-4781(98)00279-6
